EC 2.4.2.42: UDP-D-xylose:beta-D-glucoside alpha-1,3-D-xylosyltransferase

Reaction catalysed:
- 3-O-(beta-D-glucosyl)-L-seryl-[EGF-like domain protein] + UDP-alpha-D-xylose = 3-O-[alpha-D-xylosyl-(1->3)-beta-D-glucosyl]-L-seryl-[EGF-like domain protein] + UDP + H(+)
Other names: beta-glucoside alpha-1,3-xylosyltransferase; UDP-alpha-D-xylose:beta-D-glucoside 3-alpha-D-xylosyltransferase
Comments:
- The enzyme, found in animals and insects, is involved in the biosynthesis of the alpha-D-xylosyl-(1->3)-alpha-D-xylosyl-(1->3)-beta-D-glucosyl trisaccharide on epidermal growth factor-like (EGF-like) domains.
- When present on Notch proteins, the trisaccharide functions as a modulator of the signaling activity of this protein.
- Formerly EC 2.4.2.n2.
Class: Transferases (EC 2.-.-.-) > Glycosyltransferases (EC 2.4.-.-) > Pentosyltransferases (EC 2.4.2.-)
Rhea reactions: 3-O-(beta-D-glucosyl)-L-seryl-[EGF-like domain protein] + UDP-alpha-D-xylose = 3-O-[alpha-D-xylosyl-(1->3)-beta-D-glucosyl]-L-seryl-[EGF-like domain protein] + UDP + H(+) (RHEA:56064)

Swiss-Prot proteins (8 in 6 organisms):
- Danio rerio (Zebrafish) (Brachydanio rerio): gxylt1 (Q5SP46)
- Gallus gallus (Chicken): GXYLT1 (Q5ZKI6)
- Homo sapiens (Human): GXYLT1 (Q4G148), GXYLT2 (A0PJZ3)
- Mus musculus (Mouse): Gxylt1 (Q3UHH8), Gxylt2 (Q810K9)
- Rattus norvegicus (Rat): Gxylt1 (Q6GX83)
- Xenopus laevis (African clawed frog): gxylt2 (Q6DE37)
